microRNA: hsa-miR-877-5p
Species: Homo sapiens
Database: miRTarBase
Content: experimentally tested microRNA to target interactions; genes are those of the organism named

Repressed targets with strong evidence (3):
- MACC1 (MET transcriptional regulator MACC1): Luciferase reporter assay, Western blotting, qRT-PCR (site UGUAUAAGCCACAGAUCCUCUAC); PMID 31602243
- PDK1 (pyruvate dehydrogenase kinase 1): Luciferase reporter assay, qRT-PCR, Western blotting (site CUUGCUGGCUUUCCUCUAG); PMID 34078519
- PRH1-PRR4 (PRH1-PRR4 readthrough): Luciferase reporter assay, Western blotting, Immunohistochemistry (IHC), in vitro cullelar assays, qRT-PCR, Flow cytometry, in vivo gain/loss-of-function experiments (site CAAGUCAGAGCAAUAUCCUCUAU); PMID 35076987

Weak evidence from CLASH, PMID 23622248 (173):
MPI, NACA, MTHFD1, TAF11, WBP11, TPP1, HAND1, TMX3, UBR4, PHPT1, ZKSCAN8, H3C2, SMG1, RNF41, KMT2D, DENND11, IGF2, CASC3, NDUFB11, PPIL4, GRB10, USP30, MEF2D, CSTB, MTMR3,
ZBTB11, LINC02693, LARP1, TOB2, TEX264, TUBB2B, SEC24C, GLUL, PHLPP1, AKAP1, NUCKS1, NDE1, MEGF9, HADH, ELF4, THRA, NR2F2, TCF25, ZNF174, OTUD7B, RACK1, ARL9, CAB39, NOTCH2NLA, FBXO7,
UBE2N, RUMY1, PSMD11, CAMSAP1, LRRFIP1, STAU1, ACBD3, ORC2, LRRC57, RPL23A, LEPR, ACTA1, TMEM184B, TXN2, TUBB, ZNF283, SORBS3, H2BC13, ETS2, RPL35, PRND, SRRM2, SEC16A, RNASEK, CDC50A,
DDX47, SIGMAR1, SLC25A3, DGKD, HNRNPUL1, INTS1, MTMR14, CHD8, FOXC1, EIF5A, GORASP2, PLD3, RTL8C, PTP4A2, USP2, VDAC1, HMGB3, PAPOLA, ATP5PO, ZBTB38, HMGA1, SLC25A5, UBL5, ECEL1, ERF,
MC4R, FAM171A1, HSPA8, CENPF, MAPRE1, MLXIP, UBC, HUWE1, ATP5MC3, CMTM8, RPS6KB1, SQSTM1, PRCC, UCHL1, PABIR2, RC3H1, MT-ND2, MT-ND1, LETMD1, NFAT5, PI4K2A, USP33, LARGE2, ZNF280B, RNF167,
SLC25A1, RPS27, CCND2, IGF2BP2, ACTG1, PTDSS1, SREBF2, PROX1, RPLP1, CDR2L, CHAMP1, SH3GL1, TMEM106B, TET1, AGO1, SURF4, THRAP3, AP3S1, PTGFRN, MARCKS, CCNT2, TBCC, TMEM167A, ADCY3, LNPEP,
EIF2AK2, VPS26C, MICU1, SMCHD1, INPP4A, AFF1, ARHGEF6, SYNPR, TMEM147, TUBA1B, DNAJB9, SHISA5, FBXL8, NELFE, SAP18, RNF126, SLC39A1, MAPK8, PLK1, BRD2, EEF1A1, RAB1B, ANP32A

Weak evidence from HITS-CLIP, PMID 23313552 (2):
- AQP3 (aquaporin 3 (Gill blood group))
- CYB561 (cytochrome b561)

Weak evidence from HITS-CLIP, PMID 23824327 (8):
RELA, DNAH10OS, TTC28, CASTOR2, PRXL2A, TMEM170B, RNF8, HSPA12B

Weak evidence from HITS-CLIP, PMID 27418678 (1):
- NSMCE2 (NSE2 SUMO ligase component of SMC5/6 complex)

Weak evidence from PAR-CLIP, PMID 20371350 (3):
VAMP8, ARHGDIA, YAP1

Weak evidence from PAR-CLIP, PMID 21572407 (3):
COLEC12, PGRMC1, PNRC2

Weak evidence from PAR-CLIP, PMID 22012620 (6):
- CECR2 (CECR2 histone acetyl-lysine reader)
- ZNF566 (zinc finger protein 566)
- AGO3 (argonaute RISC catalytic component 3)
- COLEC10 (collectin subfamily member 10)
- CELF1 (CUGBP Elav-like family member 1)
- SLC35E2A (solute carrier family 35 member E2A (pseudogene))

Weak evidence from PAR-CLIP, PMID 23446348 (15):
- BCL2L2 (BCL2 like 2)
- CASP16P (caspase 16, pseudogene)
- CRCP (CGRP receptor component)
- EIF1AX (eukaryotic translation initiation factor 1A X-linked)
- FERRY3 (FERRY endosomal RAB5 effector complex subunit 3)
- GINS4 (GINS complex subunit 4)
- HOXA10 (homeobox A10)
- HYPK (huntingtin interacting protein K)
- MED18 (mediator complex subunit 18)
- MRPL51 (mitochondrial ribosomal protein L51)
- RAB4A (RAB4A, member RAS oncogene family)
- SERF2 (small EDRK-rich factor 2)
- SPHAR
- STOML1 (stomatin like 1)
- ZSCAN25 (zinc finger and SCAN domain containing 25)

Weak evidence from PAR-CLIP, PMID 23592263 (16):
CDKN1B NCBP2 GNL1 PCNA THEM6 SRSF3 AFF2 CD4 ZFP91 DNAJB4 WASL YOD1 BTF3L4 BTG2 AMOTL2 RPS24

Weak evidence from PAR-CLIP, PMID 24398324 (1):
- KRAS (KRas proto-oncogene, GTPase)

Weak evidence from PAR-CLIP, PMID 26701625 (6):
- HNRNPA0 (heterogeneous nuclear ribonucleoprotein A0)
- PRR14L (proline rich 14 like)
- KHNYN (KH and NYN domain containing)
- TSKU (tsukushi, small leucine rich proteoglycan)
- C1orf115 (chromosome 1 open reading frame 115)
- HGS (hepatocyte growth factor-regulated tyrosine kinase substrate)

Weak evidence from PAR-CLIP, PMID 27292025 (1):
- NBPF11 (NBPF member 11)
